# Primordia, shoot apex

Organism: Zea_mays
Source: GreenCells
Tissue: shoot apex

Published markers (2):
- Zm00001d045192:  -; https://doi.org/10.1073%2Fpnas.2018788117
- Zm00001d030698:  -; https://doi.org/10.1073%2Fpnas.2018788117
